Pathway figure: Schematic diagram showing how members of the plakin family affect the phosphatidylinositol 3-kinase (PI3K) -protein kinase B (AKT) and Wnt signal-transduction pathways
Paper: The plakin family: Potential therapeutic targets for digestive system tumors. Changwei Huang, et al. J Transl Int Med. 2025 Jul 30;13(5). PMC12569584, F4
Possible Homo sapiens genes, matched automatically to the figure's text: IGF1, IRS1, DSP, PTEN, RUNX2, RELA, APC

Caption: Schematic diagram showing how members of the plakin family affect the phosphatidylinositol 3-kinase (PI3K) -protein kinase B (AKT) and Wnt signal-transduction pathways. Several members of the plakin family can act on specific links in this pathway, thereby affecting the activity of the pathway. The activation and inhibition of different proteins are indicated by solid arrows and solid double lines, respectively. Dashed arrows indicate the translocation of proteins. α: α-catenin; β: β-catenin; γ: γ-catenin; p120: p120-catein; PKP: plakophilin; src: Src-family tyrosine kinases
